Glycerol degradation via glycerol kinase pathway in Halobacterium salinarum (strain ATCC 700922 / JCM 11081 / NRC-1) (Halobacterium halobium)

Class: Polyol metabolism

Sub-pathway: sn-glycerol 3-phosphate from glycerol
Step 1 of 1: Glycerol kinase, gene glpK (VNG_1967G), UniProt Q9HNS5, EC 2.7.1.30
  glycerol + ATP = sn-glycerol 3-phosphate + ADP + H(+) [RHEA:21644]
  Evidence for the pathway: by sequence model

Sub-pathway: glycerone phosphate from sn-glycerol 3-phosphate (anaerobic route)
Step 1 of 1: Probable anaerobic glycerol-3-phosphate dehydrogenase subunit B, gene glpB (VNG_1971G), UniProt Q9HNS3, EC 1.1.5.3
  a quinone + sn-glycerol 3-phosphate = dihydroxyacetone phosphate + a quinol [RHEA:18977]
  Cofactors: FMN
  Evidence for the pathway: by sequence model
